L-leucine biosynthesis in Burkholderia vietnamiensis (strain G4 / LMG 22486) (Burkholderia cepacia (strain R1808))

Class: Amino-acid biosynthesis

Sub-pathway: L-leucine from 3-methyl-2-oxobutanoate
Step 1 of 4: 2-isopropylmalate synthase, gene leuA (Bcep1808_2344), UniProt A4JGE0, EC 2.3.3.13
  3-methyl-2-oxobutanoate + acetyl-CoA + H2O = (2S)-2-isopropylmalate + CoA + H(+) [RHEA:21524]
  Cofactors: Mn(2+)
  Location: Cytoplasm
  Function: Catalyzes the condensation of the acetyl group of acetyl-CoA with 3-methyl-2-oxobutanoate (2-ketoisovalerate) to form 3-carboxy-3-hydroxy-4-methylpentanoate (2-isopropylmalate).
  Evidence for the pathway: by sequence model
Step 2 of 4: 3-isopropylmalate dehydratase large subunit, gene leuC (Bcep1808_4454), UniProt A4JMB6, EC 4.2.1.33
  (2R,3S)-3-isopropylmalate = (2S)-2-isopropylmalate [RHEA:32287]
  Cofactors: [4Fe-4S] cluster
  Evidence for the pathway: by sequence model
